Left side:
- D-tryptophan [D-tryptophan zwitterion] (outside): CHEBI:57719; formula C11H12N2O2, charge 0; SMILES [NH3+][C@H](Cc1c[nH]c2ccccc12)C(=O)[O-]
- chloride (outside): CHEBI:17996; formula Cl, charge -1; SMILES [Cl-]
- 2 x Na(+) [sodium(1+)] (outside): CHEBI:29101; formula Na, charge 1; SMILES [Na+]
Right side:
- D-tryptophan [D-tryptophan zwitterion] (inside): CHEBI:57719; formula C11H12N2O2, charge 0; SMILES [NH3+][C@H](Cc1c[nH]c2ccccc12)C(=O)[O-]
- chloride (inside): CHEBI:17996; formula Cl, charge -1; SMILES [Cl-]
- 2 x Na(+) [sodium(1+)] (inside): CHEBI:29101; formula Na, charge 1; SMILES [Na+]
Reaction SMILES (left to right): [NH3+][C@H](CC1=CNC2=C1C=CC=C2)C(=O)[O-].[Cl-].[Na+].[Na+]>>[NH3+][C@H](CC1=CNC2=C1C=CC=C2)C(=O)[O-].[Cl-].[Na+].[Na+]
Status: approved, transport across a membrane, chemically balanced.

Literature: PMID:11846403

These participants make up RHEA:75327: D-tryptophan(out) + chloride(out) + 2 Na(+)(out) = D-tryptophan(in) + chloride(in) + 2 Na(+)(in)
